brinzolamide
Bos taurus, Comparative Toxicogenomics Database, MeSH C111827

Effects on cell and tissue processes:
- brinzolamide results in decreased transepithelial transport, in Epithelium, Corneal (PMID 24667858)
